MNXR113224: S-adenosyl-L-methionine:dTDP-3-amino-3,6-dideoxy-alpha-D-galactopyranose 3-N,N-dimethyltransferase

Reaction: 2 S-adenosyl-L-homocysteine (MNXM1102167) + 2 H(+) (MNXM1) + dTDP-D-ravidosamine (MNXM5730) = 2 S-adenosyl-L-methionine (MNXM1363767) + dTDP-3-amino-3,6-dideoxy-alpha-D-galactopyranose (MNXM2117)
Mass and charge balanced.
EC numbers: 2.1.1.236 (dTDP-3-amino-3,6-dideoxy-alpha-D-galactopyranose N,N-dimethyltransferase)

The same reaction in each source database:
- KEGG R09821 (S-adenosyl-L-methionine:dTDP-3-amino-3,6-dideoxy-alpha-D-galactopyranose 3-N,N-dimethyltransferase): dTDP-3-amino-3,6-dideoxy-alpha-D-galactopyranose + 2 S-Adenosyl-L-methionine <=> dTDP-3-dimethylamino-3,6-dideoxy-alpha-D-galactopyranose + 2 S-Adenosyl-L-homocysteine
- MetaCyc RXN-12773: 2 S-adenosyl-L-methionine + dTDP-3-amino-3,6-dideoxy-alpha-D-galactopyranose => 2 S-adenosyl-L-homocysteine + dTDP-alpha-D-ravidosamine + 2 H+
- Rhea 31615: dTDP-3-amino-3,6-dideoxy-alpha-D-galactopyranose + 2 S-adenosyl-L-methionine = dTDP-D-ravidosamine + 2 S-adenosyl-L-homocysteine + 2 H(+)
- ModelSEED rxn16662 (S-adenosyl-L-methionine:dTDP-3-amino-3,6-dideoxy-alpha-D-galactopyranose 3-N,N-dimethyltransferase; R09821; RavNMT; dTDP-3-amino-3,6-dideoxy-alpha-D-galactopyranose N,N-dimethyltransferase): 2 S-Adenosyl-L-methionine + dTDP-3-amino-3,6-dideoxy-alpha-D-galactopyranose = 2 S-Adenosyl-homocysteine + 2 H+ + dTDP-3-dimethylamino-3,6-dideoxy-alpha-D-galactopyranose
